Caption: A comparison of the S. cerevisiae and S.pombe PHO signaling pathways. (A) A schematic depicting the PHO signaling pathway in S. cerevisiae. In conditions where Pi is plentiful (high Pi, left) Pho4 is multiply phosphorylated by the Pho85-Pho80 complex and is excluded from the nucleus. Depletion of inorganic phosphate (no Pi, right) leads to the IP7-Pho81-dependent inhibition of Pho85-Pho80. Relief of Pho85-Pho80 mediated repression allows unphosphorylated Pho4 to enter the nucleus, interact with Pho2 at PHO-specific genes, and induce transcription. (B) A schematic depicting the PHO signaling pathway in S. pombe. In high Pi conditions (left) some Pho7 is bound to the promoters of Pi- and pho7+-dependent genes. Bound Pho7 is prevented from reaching maximal activation by the repressive effects of Csk1. Loss of external phosphate (right) results in the recruitment of additional Pho7 to the promoter and the relief of Csk1-mediated repression. The Pho7-dependent genes identified in this study that are regulated in this manner are listed (S. cerevisiae orthologs in parenthesis).
Paper: Genome-Wide Characterization of the Phosphate Starvation Response in Schizosaccharomyces pombe. Ian Carter-O’Connell, et al. BMC Genomics. 2012;13:697-697. PMC3556104, F6
Pathway figure: A comparison of the S
